Candidate Homo sapiens genes, from OCR of the figure and alias matching: CBS, BHMT, MTR, MTRR, MTHFR, MTHFD1, TYMS, DHFR

Caption: Overview of the folate metabolic pathway. The diagram illustrates the enzymes, metabolites and cofactors discussed in this article. Enzymes: BHMT, betaine-homocysteine methyltransferase; CBS, cystathionine β-synthase; DHFR, dihydrofolate reductase; MTs, Methyltransferases; MTHFD1, methylenetetrahydrofolate dehydrogenase; MTHFR, methylenetetrahydrofolate reductase; MTR, methionine synthase; MTRR, methionine synthase reductase; RFC1, reduced folate carrier; SHMT, serine hydroxymethyltransferase; TC, transcobalamin; TCR, tanscobalamin receptor; TYMS, thymidilate synthase. Metabolites: DHF, dihydrofolate; GSH, glutathione; THF, tetrahydrofolate; dTMP, deoxythymidine monophosphate; dUMP, deoxyuridine monophosphate; SAH, S-adenosyl homocysteine; SAM, S-adenosylmethionine. Cofactors: B2, vitamin B2; B6, vitamin B6; B12, vitamin B12 or cobalamin.
Paper: The genetics of folate metabolism and maternal risk of birth of a child with Down syndrome and associated congenital heart defects. Fabio Coppedè. Front Genet. 2015;6:223. PMC4479818, F1
Pathway figure: Folate metabolic pathway
